Automatic matches of the figure's words to Homo sapiens gene names (unchecked): MID1, SHH, PAX6, BMP4

Caption: A) MID1 is involved in the proteasome-dependent cleavage of the Fu kinase domain, leading to GLI3A (activator) translocation into the nucleus. This process activates Shh target genes expression increasing Shh signalling. Silencing of MID1 (red writings) impairs Fu cleavage thus reducing Shh signalling. B) In Xenopus, an overlapping expression of mid1 (in pink) and pax6 (in yellow) is observed in the optic stalk, in early stages during the development of the visual system. mid1 is expressed within the forming optic stalk under the control of Shh. Here, mid1 regulates the ubiquitination and proteasomal degradation of Pax6 protein that is cleared from the optic stalk region, setting the border between the optic stalk and the retina via Mid1. C) In chicken development, both Shh (dark red) and cMid1 (pink) are initially expressed bilaterally in the Hensen’s node (black) until stage 5. cMid1 then induces the expression of Bmp4 (green) on the right side of the node. Bmp4 represses right-sided Shh expression, thus restricting Shh to the left side of the node. Left-sided Shh represses cMid1 expression on the left, restricting it to the right side of the node, together with Bmp4. (For interpretation of the references to colour in this figure legend, the reader is referred to the web version of this article.)
Paper: The MID1 gene product in physiology and disease. Rossella Baldini, et al. Gene. ;747:144655-144655. PMC8011326, F3
Pathway figure: Shh pathway regulated by MID1
